EC 1.1.1.349: norsolorinic acid ketoreductase (BRENDA)
Reaction: (1'S)-averantin + NADP+ = norsolorinic acid + NADPH + H+
Class: Oxidoreductases > Acting on the CH-OH group of donors > With NAD+ or NADP+ as acceptor
Synonyms: aflD, nor-1, nor-1 protein, nor-I
BRENDA pathways: aflatoxin biosynthesis
MetaCyc pathways: (1'S,5'S)-averufin biosynthesis

Protein:
- Aspergillus parasiticus, Aspergillus parasiticus NIAH-26, Aspergillus parasiticus ATCC 56774, Aspergillus flavus, Aspergillus nomiae [Yabe 1993, Zhou 1999, Douksouna 2019]
- aflD (Q00278); Aspergillus parasiticus, Aspergillus parasiticus NRRL 5862 [Trail 1994]

Natural substrates and products:
- norsolorinic acid + NADPH + H+ -> (1'S)-averantin + NADP+; Aspergillus parasiticus, Aspergillus parasiticus NRRL 5862, Aspergillus parasiticus SU-1 [Trail 1994]

Substrates and products:
- the enzyme cannot use (1R)-averantin as substrate in the reverse reaction; Aspergillus parasiticus, Aspergillus parasiticus NIAH-26 [Yabe 1993]
- (1'S)-averantin + NADP+ <=> norsolorinic acid + NADPH + H+; Aspergillus parasiticus, Aspergillus parasiticus NIAH-26 [Yabe 1993]
- norsolorinic acid + NADPH + H+ -> (1'S)-averantin + NADP+; Aspergillus parasiticus, Aspergillus parasiticus ATCC 56774 [Zhou 1999]
- norsolorinic acid + NADPH + H+ <=> (1'S)-averantin + NADP+; Aspergillus parasiticus, Aspergillus parasiticus NIAH-26 [Yabe 1993]

Cofactors:
- NADPH; Aspergillus parasiticus [Zhou 1999]

Function:
- malfunction (inactivation of the nor-1 gene leads to accumulation of norsolorinic acid and production of reduced levels of aflatoxin); Aspergillus parasiticus [Trail 1994]
- metabolism (the enzyme is involved in the aflatoxin biosynthetic pathways. The accumulation of aflatoxins on rice grains attacked by Aspergillus species represent a serious threat to the consumers); Aspergillus flavus, Aspergillus parasiticus, Aspergillus nomiae [Douksouna 2019]
- metabolism (the enzyme is involved in the aflatoxin pathway); Aspergillus parasiticus [Yabe 1993]
- metabolism (the nor-I gene is functionally involved in aflatoxin biosynthesis); Aspergillus parasiticus [Trail 1994]

Localisation:
- cytosol; Aspergillus parasiticus [Yabe 1993]

Subunits:
- x * 32000, SDS-PAGE, two recombinant Nor-1 proteins with apparent 32000 (major) and 36000 Da (minor) masses are detected; Aspergillus parasiticus [Zhou 1999]
- x * 36000, SDS-PAGE, two recombinant Nor-1 proteins with apparent 32000 (major) and 36000 Da (minor) masses are detected; Aspergillus parasiticus [Zhou 1999]

Molecular weight:
- 32000 Da (x * 32000, SDS-PAGE, two recombinant Nor-1 proteins with apparent 32000 (major) and 36000 Da (minor) masses are detected); Aspergillus parasiticus [Zhou 1999]
- 36000 Da (x * 36000, SDS-PAGE, two recombinant Nor-1 proteins with apparent 32000 (major) and 36000 Da (minor) masses are detected); Aspergillus parasiticus [Zhou 1999]

Cloning:
- expressed in Escherichia coli DH5alpha cells; Aspergillus parasiticus [Zhou 1999]

Purification:
- amylose resin column chromatography; Aspergillus parasiticus [Zhou 1999]

Names used:
- nor-1; Aspergillus parasiticus, Aspergillus flavus, Aspergillus nomiae [Zhou 1999, Douksouna 2019]
- nor-1 protein; Aspergillus parasiticus [Zhou 1999]
- nor-I; Aspergillus parasiticus [Trail 1994]

References:
[Yabe 1993] Yabe, K.; Matsuyama, Y.; Ando, Y.; Nakajima, H.; Hamasaki, T. Stereochemistry during aflatoxin biosynthesis: Conversion of norsolorinic acid to averufin (1993), Appl. Environ. Microbiol., 59, 2486-2492.
[Trail 1994] Trail, F.; Chang, P.K.; Cary, J.; Linz, J.E. Structural and functional analysis of the nor-1 gene involved in the biosynthesis of aflatoxins by Aspergillus parasiticus (1994), Appl. Environ. Microbiol., 60, 4078-4085.
[Zhou 1999] Zhou, R.; Linz, J.E. Enzymatic function of the nor-1 protein in aflatoxin biosynthesis in Aspergillus parasiticus (1999), Appl. Environ. Microbiol., 65, 5639-5641.
[Douksouna 2019] Douksouna, Y.; Masanga, J.; Nyerere, A.; Runo, S.; Ambang, Z. Towards managing and controlling aflatoxin producers within Aspergillus species in infested rice grains collected from local markets in Kenya (2019), Toxins, 11, 544 .